Organism: Homo sapiens
Source: OmniPath curated transcription factor targets

Targets, with the resources that list them (72):
- ZNRF2 (zinc and ring finger 2): CollecTRI, DoRothEA, HTRI, HTRIdb, PAZAR; PMID 17521434
- XPC (XPC complex subunit, DNA damage recognition and repair factor): CollecTRI, DoRothEA, TRRUST; PMID 17984111
- CCDC28A (coiled-coil domain containing 28A): CollecTRI, DoRothEA, HTRI, HTRIdb; PMID 17521434
- CDC25C (cell division cycle 25C): CollecTRI, DoRothEA, HTRI, HTRIdb; PMID 19861536
- ZNF750 (zinc finger protein 750): ARACNe-GTEx, CollecTRI, DoRothEA, ExTRI, HOCOMOCO, TRRUST; PMID 22364861, 22922031
- ADA (adenosine deaminase): CollecTRI, DoRothEA, ExTRI, HTRI, HTRIdb; PMID 16410722, 19861536
- SHQ1 (SHQ1, H/ACA ribonucleoprotein assembly factor): CollecTRI, DoRothEA, HTRI, HTRIdb; PMID 17521434
- PPARA (peroxisome proliferator activated receptor alpha): CollecTRI, DoRothEA, DoRothEA-A, HTRI, HTRIdb, TRRUST; PMID 19458633
- FASN (fatty acid synthase): CollecTRI, DoRothEA, ExTRI, HTRI, HTRIdb, NTNU.Curated; PMID 16582625, 19861536
- CLDN20 (claudin 20): CollecTRI, DoRothEA, HTRI, HTRIdb; PMID 17404570
- BAX (BCL2 associated X, apoptosis regulator): CollecTRI, DoRothEA, ExTRI, NTNU.Curated, TRRUST; PMID 16007146, 24117128
- NAPA (NSF attachment protein alpha): CollecTRI, DoRothEA, HTRI, HTRIdb; PMID 17521434
- AHCYL1 (adenosylhomocysteinase like 1): CollecTRI, DoRothEA, HTRI, HTRIdb; PMID 17521434
- SLC22A4 (solute carrier family 22 member 4): CollecTRI, DoRothEA, HTRI, HTRIdb; PMID 17521434
- CHN1 (chimerin 1): CollecTRI, DoRothEA, HTRI, HTRIdb; PMID 17521434
- ZNF541 (zinc finger protein 541): CollecTRI, DoRothEA, HTRI, HTRIdb; PMID 17521434
- ME3 (malic enzyme 3): CollecTRI, DoRothEA, HTRI, HTRIdb; PMID 17521434
- AACS (acetoacetyl-CoA synthetase): CollecTRI, DoRothEA, HTRI, HTRIdb; PMID 17521434
- CSF1 (colony stimulating factor 1): CollecTRI, DoRothEA, HTRI, HTRIdb; PMID 17521434
- HSF2 (heat shock transcription factor 2): CollecTRI, DoRothEA, HTRI, HTRIdb, PAZAR; PMID 17521434
- NOTCH2NLA (notch 2 N-terminal like A): CollecTRI, DoRothEA, HTRI, HTRIdb; PMID 17521434
- VDR (vitamin D receptor): CollecTRI, DoRothEA, DoRothEA-A, ExTRI, HTRI, HTRIdb, TRRUST; PMID 16462763, 17716971, 19622632, 22521434
- CRABP1 (cellular retinoic acid binding protein 1): CollecTRI, DoRothEA, HTRI, HTRIdb; PMID 17521434
- MCCC1 (methylcrotonyl-CoA carboxylase subunit 1): CollecTRI, DoRothEA, HTRI, HTRIdb; PMID 17521434
- SUN1 (Sad1 and UNC84 domain containing 1): CollecTRI, DoRothEA, JASPAR, ReMap, SIGNOR; PMID 28595999
- EVPL (envoplakin): ARACNe-GTEx, CollecTRI, DoRothEA, TRRUST; PMID 15988020
- BMAL1 (basic helix-loop-helix ARNT like 1): CollecTRI, DoRothEA, HTRI, HTRIdb, ReMap; PMID 17521434
- BRCA1 (BRCA1 DNA repair associated): CollecTRI, DoRothEA, TRRUST; PMID 24556685
- DDB2 (damage specific DNA binding protein 2): CollecTRI, DoRothEA, TRRUST; PMID 17984111
- MARK3 (microtubule affinity regulating kinase 3): CollecTRI, DoRothEA, HTRI, HTRIdb, JASPAR, PAZAR; PMID 17521434
- GRB10 (growth factor receptor bound protein 10): CollecTRI, DoRothEA, HTRI, HTRIdb, ReMap; PMID 17521434
- MRPL42 (mitochondrial ribosomal protein L42): CollecTRI, DoRothEA, HTRI, HTRIdb; PMID 17521434
- POF1B (POF1B actin binding protein): ARACNe-GTEx, CollecTRI, DoRothEA, HTRI, HTRIdb; PMID 17521434
- PJA2 (praja ring finger ubiquitin ligase 2): CollecTRI, DoRothEA, HTRI, HTRIdb; PMID 17521434
- DDR1 (discoidin domain receptor tyrosine kinase 1): CollecTRI, DoRothEA, HTRI, HTRIdb; PMID 17521434
- CDKN2A (cyclin dependent kinase inhibitor 2A): CollecTRI, DoRothEA, ExTRI, HTRI, HTRIdb, NTNU.Curated; PMID 19340300, 19554267, 19672307, 21093383, 8995628, 9151818
- SLC38A4 (solute carrier family 38 member 4): CollecTRI, DoRothEA, HTRI, HTRIdb; PMID 17521434
- KLF12 (KLF transcription factor 12): CollecTRI, DoRothEA, HTRI, HTRIdb; PMID 17521434
- YTHDF3 (YTH N6-methyladenosine RNA binding protein F3): CollecTRI, DoRothEA, HTRI, HTRIdb, PAZAR; PMID 17521434
- SFN (stratifin): ARACNe-GTEx, CollecTRI, DoRothEA, DoRothEA-A, ExTRI, HTRI, HTRIdb, JASPAR, NTNU.Curated, ReMap; PMID 12640112, 17404570
- RGS20 (regulator of G protein signaling 20): CollecTRI, DoRothEA, HTRI, HTRIdb, ReMap; PMID 17521434
- MXD3 (MAX dimerization protein 3): CollecTRI, DoRothEA, HTRI, HTRIdb, PAZAR; PMID 17521434
- POLD2 (DNA polymerase delta 2, accessory subunit): CollecTRI, DoRothEA, HTRI, HTRIdb; PMID 19861536
- KLF4 (KLF transcription factor 4): CollecTRI, DoRothEA, DoRothEA-A, ExTRI, HTRI, HTRIdb, NTNU.Curated, TRRUST; PMID 20972454
- PLEC (plectin): CollecTRI, DoRothEA, ReMap, SIGNOR; PMID 28595999
- DELEC1 (deleted in esophageal cancer 1): CollecTRI, ExTRI, TRRUST; PMID 21317427
- TTC39A (tetratricopeptide repeat domain 39A): CollecTRI, DoRothEA, HTRI, HTRIdb; PMID 17521434
- TADA3 (transcriptional adaptor 3): CollecTRI, DoRothEA, HTRI, HTRIdb; PMID 17521434
- NR3C1 (nuclear receptor subfamily 3 group C member 1): CollecTRI, DoRothEA, HTRI, HTRIdb, PAZAR; PMID 17521434
- SYNE3 (spectrin repeat containing nuclear envelope family member 3): CollecTRI, SIGNOR; PMID 28595999
- SMARCD3 (SWI/SNF related BAF chromatin remodeling complex subunit D3): CollecTRI, DoRothEA, TRRUST; PMID 15988020
- JAG1 (jagged canonical Notch ligand 1): CollecTRI, DoRothEA, ExTRI, HTRI, HTRIdb, NTNU.Curated; PMID 11641404, 23837456, 23863842
- TBX20 (T-box transcription factor 20): CollecTRI, DoRothEA, HTRI, HTRIdb; PMID 17521434
- WIPF1 (WAS/WASL interacting protein family member 1): CollecTRI, DoRothEA, HTRI, HTRIdb; PMID 17521434
- CDK1 (cyclin dependent kinase 1): ARACNe-GTEx, CollecTRI, DoRothEA, ExTRI, HTRI, HTRIdb, NTNU.Curated; PMID 11593387, 19861536
- CDKN1A (cyclin dependent kinase inhibitor 1A): CollecTRI, DoRothEA, DoRothEA-A, ExTRI, GEREDB, HOCOMOCO, HTRI, HTRIdb, IntAct, JASPAR, NTNU.Curated, ReMap, RegNetwork, TRED, TRRUST; PMID 10383130, 12374749, 12640112, 15790310, 15965232, 16007146, 16410722, 17404570 and 6 more
- CCND3 (cyclin D3): CollecTRI, DoRothEA, HTRI, HTRIdb; PMID 19861536
- GADD45A (growth arrest and DNA damage inducible alpha): CollecTRI, ExTRI, PAZAR; PMID 9032395, 9405685, 18260640
- TCF4 (transcription factor 4): CollecTRI, DoRothEA, ReMap, TRRUST; PMID 22232078
- B4GALT1 (beta-1,4-galactosyltransferase 1): CollecTRI, DoRothEA, HOCOMOCO, HTRI, HTRIdb, PAZAR; PMID 17521434
- WFDC12 (WAP four-disulfide core domain 12): CollecTRI, DoRothEA, HTRI, HTRIdb; PMID 17521434
- ID2 (inhibitor of DNA binding 2): CollecTRI, DoRothEA, ExTRI, TRRUST; PMID 21478550
- AHR (aryl hydrocarbon receptor): CollecTRI, DoRothEA, HTRI, HTRIdb, PAZAR; PMID 17521434
- RNGTT (RNA guanylyltransferase and 5'-phosphatase): CollecTRI, DoRothEA, HTRI, HTRIdb; PMID 17521434
- GPR158 (G protein-coupled receptor 158): CollecTRI, DoRothEA, HTRI, HTRIdb; PMID 17521434
- SYN3 (synapsin III): CollecTRI, DoRothEA, HTRI, HTRIdb, ReMap; PMID 17521434
- SPPL2A (signal peptide peptidase like 2A): CollecTRI, DoRothEA, HTRI, HTRIdb; PMID 17521434
- STAT6 (signal transducer and activator of transcription 6): CollecTRI, DoRothEA, HTRI, HTRIdb, PAZAR; PMID 17521434
- IREB2 (iron responsive element binding protein 2): CollecTRI, DoRothEA, HTRI, HTRIdb; PMID 17521434
- FBXO32 (F-box protein 32): CollecTRI, DoRothEA, HTRI, HTRIdb; PMID 17521434
- BHLHE40 (basic helix-loop-helix family member e40): DoRothEA, ReMap, TRRUST; PMID 21317427
- FDXR (ferredoxin reductase): CollecTRI, DoRothEA, ExTRI, TRRUST; PMID 12370809

Transcription factor: TP63 (tumor protein p63)
